# Azelastine H1-Antihistamine Blood Vessel Constriction Action Pathway (SMP0175036, PW176723)

Organism: Homo sapiens
Category: Metabolite Pathway / Drug Action

## Summary
Azelastine is a histamine H1-receptor antagonist used intranasally to treat allergic and vasomotor rhinitis and in an ophthalmic solution to treat allergic conjunctivitis. H1-antihistamines interfere with the agonist action of histamine at the H1 receptor and are administered to attenuate inflammatory process in order to treat conditions such as allergic rhinitis, allergic conjunctivitis, and urticaria. H1-antihistamines act on H1 receptors in T-cells to inhibit the immune response, in blood vessels to constrict dilated blood vessels, and in smooth muscles of lungs and intestines to relax those muscles. Allergies causes blood vessel dilation which causes swelling (edema) and fluid leakage. Azelastine inhibits the H1 histamine receptor on blood vessel endothelial cells. This normally activates the Gq signalling cascade which activates phospholipase C which catalyzes the production of Inositol 1,4,5-trisphosphate (IP3) and Diacylglycerol (DAG). Because of the inhibition, IP3 doesn't activate the release of calcium from the sarcoplasmic reticulum, and DAG doesn't activate the release of calcium into the cytosol of the endothelial cell. This causes a low concentration of calcium in the cytosol, and it, therefore, cannot bind to calmodulin. Calcium bound calmodulin is required for the activation of the calmodulin-binding domain of nitric oxide synthase. The inhibition of nitric oxide synthesis prevents the activation of myosin light chain phosphatase. This causes an accumulation of myosin light chain-phosphate which causes the muscle to contract and the blood vessel to constrict, decreasing the swelling and fluid leakage from the blood vessels caused by allergens.

## Proteins
Protein kinase C alpha type (PRKCA, P17252); Histamine H1 receptor (HRH1, P35367); Nitric oxide synthase, endothelial (NOS3, P29474); Voltage-dependent P/Q-type calcium channel subunit alpha-1A (CACNA1A, O00555); Voltage-dependent L-type calcium channel subunit beta-1 (CACNB1, Q02641); Voltage-dependent calcium channel subunit alpha-2/delta-2 (CACNA2D2, Q9NY47); Inositol 1,4,5-trisphosphate receptor type 1 (ITPR1, Q14643); Myosin light chain 3 (MYL3, P08590); Calmodulin-1 (CALM1, P0DP23); Myosin light chain kinase, smooth muscle (MYLK, Q15746); Phospholipase; Calmodulin

## Genes in the diagram
GNAQ, PLCB1, PPP1CB

## Compounds and other labels in the diagram
Activation; Azelastine; Calcium; Citrulline; diacylglycerol; FAD; Flavin Mononucleotide; Histamine; Hydrogen Ion; Inhibition; Inositol 1,4,5-trisphosphate; L-Arginine; Magnesium; Manganese; NADP; NADPH; Nitric oxide; Oxygen; Phosphatidylinositol 4,5-bisphosphate; Protein; Tetrahydrobiopterin; Water

## References
PMID 22035879, PMID 7913608, PMID 2174351, PMID 11752352, PMID 2890562, PMID 6701456, PMID 1678430, PMID 4074605, PMID 6449094, PMID 6385987, PMID 7925473, PMID 12508121, PMID 3417683, PMID 3357795, PMID 2789520, PMID 11118617, PMID 10760467